Enzyme: CARM1
Species: Xenopus laevis OX=8355
Database: iPTMnet
Note: the organism is that of the substrates

Substrates (methylation sites) (1):
- P84233: R18 (UniProt); PMID 12138181
